lomefloxacin
Cricetulus griseus, Comparative Toxicogenomics Database, MeSH C053091

Lomefloxacin results in decreased activity of protein:
- TOP2A (PMID 23340199)
